MNXR166005: pyruvate dehydrogenase (acetyl-transferring)

Reaction: N(6)-[(R)-lipoyl]-L-lysyl-[protein] (MNXM1090136) + pyruvate (MNXM23) = N(6)-[(R)-S(8)-acetyldihydrolipoyl]-L-lysyl-[protein] (MNXM1090138) + CO2 (MNXM13)
Not balanced or not checked.
Compounds:
- N(6)-[(R)-lipoyl]-L-lysyl-[protein] (MNXM1090136; rheaG:10474)
- pyruvate (MNXM23; chebi:15361), C3H3O3, charge -1, SMILES CC(=O)C(=O)[O-]
- N(6)-[(R)-S(8)-acetyldihydrolipoyl]-L-lysyl-[protein] (MNXM1090138; rheaG:10478)
- CO2 (MNXM13; chebi:16526), CO2, charge 0, SMILES O=C=O
EC numbers: 1.2.4.1 (pyruvate dehydrogenase (acetyl-transferring))

The same reaction in each source database:
- Rhea 19189: N(6)-[(R)-lipoyl]-L-lysyl-[protein] + pyruvate + H(+) = N(6)-[(R)-S(8)-acetyldihydrolipoyl]-L-lysyl-[protein] + CO2
